Pathway figure: Targeting Homologous Recombination Deficiency in Ovarian Cancer with PARP Inhibitors: Synthetic Lethal Strategies That Impact Overall Survival
Paper: Targeting Homologous Recombination Deficiency in Ovarian Cancer with PARP Inhibitors: Synthetic Lethal Strategies That Impact Overall Survival. Tao Xie, et al. Cancers (Basel). 2022 Oct;14(19):4621. PMC9563432, F1

Caption: Synthetic lethality occurs when a defect in the homologous recombination repair (HRR) pathway is combined with inhibition of poly (ADP-ribose) polymerase (PARP). (i) PARP binds to sites of single strand breaks (SSBs), PARylates substrates and recruits DNA repair proteins. (ii) PARP inhibitors (PARPis) bind PARP, preventing PARylation and blocking access of PARP to DNA lesions that results in double strand breaks (DSBs). (iii) PARPis can also work to trap PARP at the DNA, inhibiting the dissociation of PARP from DNA and leading to the generation of DSBs. In cells with defective HRR, DSBs are unable to be repaired, leading to cell death. Created with Biorender.com.
